Schematic diagram
Quercetin Inhibits Epithelial-to-Mesenchymal Transition (EMT) Process and Promotes Apoptosis in Prostate Cancer via Downregulating lncRNA MALAT1. Xinxing Lu, et al. Cancer Manag Res. 2020;12:1741-1750. PMC7069588, Figure 4

Schematic diagram. As depicted: (1) quercetin inhibited MALAT1 expression; (2) MALAT1 promoted EMT (epithelial-mesenchymal transition) process; (3, 4) MALAT1 promoted proliferation, invasion, migration and inhibited apoptosis via activating PI3K/Akt signal pathway. Q is short for quercetin; Q’ is short for quercetin metabolites; P is short for phosphorylation; The → indicates activation or induction, and → indicates inhibition.

Text mining of the figure suggests these Homo sapiens genes: PIK3CA, PIK3CG, PIK3R3, PIK3R4, PIK3CB, PIK3CD, PIK3R5, PIK3R6, CDH1, CDH2, AKT2, AKT3, AKT1
